MNXR155206: Ethanolamine phosphotransferase(C16:0,C18:2)

Reaction: Diacylglycerol(plasmodium,C16:0,C18:2) (MNXM1092766) + CDP-ethanolamine (MNXM1103456) = Phosphatidyl ethanolamine(plasmodium,C16:0,C18:2) (MNXM1093924) + CMP (MNXM1103302)
Not balanced or not checked.
Compounds:
- Diacylglycerol(plasmodium,C16:0,C18:2) (MNXM1092766; biggM:dag_pf_16_0_18_2)
- CDP-ethanolamine (MNXM1103456; chebi:57876), C11H19N4O11P2, charge -1, SMILES NC1=NC(=O)N([C@@H]2O[C@H](COP(=O)([O-])OP(=O)([O-])OCC[NH3+])[C@@H](O)[C@H]2O)C=C1
- Phosphatidyl ethanolamine(plasmodium,C16:0,C18:2) (MNXM1093924; biggM:pe_pf_16_0_18_2)
- CMP (MNXM1103302; chebi:60377), C9H12N3O8P, charge -2, SMILES NC1=NC(=O)N([C@@H]2O[C@H](COP(=O)([O-])[O-])[C@@H](O)[C@H]2O)C=C1

The same reaction in each source database:
- BiGG CEPTE_16_0_18_4 (Ethanolamine phosphotransferase(C16:0,C18:2)): CMP C9H12N3O8P + H+ + Phosphatidyl ethanolamine(plasmodium,C16:0,C18:2) = CDPethanolamine C11H19N4O11P2 + Diacylglycerol(plasmodium,C16:0,C18:2)
